Pathway: selenocysteinyl-tRNA(Sec) biosynthesis
Organism: Acinetobacter baylyi (strain ATCC 33305 / BD413 / ADP1)

Class: Aminoacyl-tRNA biosynthesis

Sub-pathway: L-seryl-tRNA(Sec) from L-serine and tRNA(Sec)
Step 1 of 1: Serine--tRNA ligase, gene serS (ACIAD2935), UniProt Q6F8G5, EC 6.1.1.11
  tRNA(Ser) + L-serine + ATP = L-seryl-tRNA(Ser) + AMP + diphosphate + H(+) [RHEA:12292]
  tRNA(Sec) + L-serine + ATP = L-seryl-tRNA(Sec) + AMP + diphosphate + H(+) [RHEA:42580]
  Location: Cytoplasm
  Evidence for the pathway: by sequence model
